Enzyme: sclareol synthase
EC 4.2.3.141
Class: Lyases > Carbon-oxygen lyases > Acting on phosphates
Systematic name: (13E)-8alpha-hydroxylabd-13-en-15-yl-diphosphate-lyase (sclareol-forming)
Also called: SS

[Reaction]
- (13E)-8alpha-hydroxylabd-13-en-15-yl diphosphate + H2O = sclareol + diphosphate

[Reactions in KEGG]
- Copal-8-ol diphosphate + H2O <=> Sclareol + Diphosphate (R10241)

[Substrates]
- (13E)-8alpha-hydroxylabd-13-en-15-yl diphosphate; H2O

[Products]
- sclareol; diphosphate

[Pathways]
- Diterpenoid biosynthesis (map00904)
- Biosynthesis of secondary metabolites (map01110)

[Comment]
- Isolated from the plant Salvia sclarea (clary sage). Originally thought to be synthesized in one step from geranylgeranyl diphosphate it is now known to require two enzymes, EC 4.2.1.133, copal-8-ol diphosphate synthase and EC 4.2.3.141, sclareol synthase. Sclareol is used in perfumery.

[Orthologs]
- sclareol synthase (SS, K20519)

[History]
- EC 4.2.3.141 created 2013, modified 2017

[References]
- Caniard A et al. Discovery and functional characterization of two diterpene synthases for sclareol biosynthesis in Salvia sclarea (L.) and their relevance for perfume manufacture. BMC Plant Biol 12:119 (2012) PMID:22834731
